Organism: Talaromyces islandicus WF-38-12
Core enzymes: PEPM

Genes, in cluster order
- PISL3812_04803 (CRG87782.1): glucose-methanol-choline family oxidoreductase PISL3812_04803
- PISL3812_04804 (CRG87783.1): alpha-glucosidase PISL3812_04804
- ffnC (PISL3812_04805; CRG87784.1): aldo-keto reductase FfnC
- ffnB (PISL3812_04806; CRG87785.1): phosphonopyruvate decarboxylase FfnB
- ffnA (PISL3812_04807; CRG87786.1): phosphoenolpyruvate mutase FfnA
- ffnD (PISL3812_04808; CRG87787.1): 2OG-Fe(II)-dependent dioxygenase FfnD
- PISL3812_04809 (CRG87788.1): major facilitator superfamily transporter PISL3812_04809
- PISL3812_04810 (CRG87789.1): glutathione S-transferase PISL3812_04810

References: PMID 34375042, doi:10.1002/cbic.202100352

The cluster makes fosfonochlorin (FunBGCs FBGC00639).